Pathway: lipoprotein biosynthesis (N-acyl transfer)
Organism: Rhizobium rhizogenes (strain K84 / ATCC BAA-868) (Agrobacterium radiobacter)

Class: Protein modification

Member: Apolipoprotein N-acyltransferase, gene lnt (Arad_0660), UniProt B9J8B4, EC 2.3.1.269
  N-terminal S-1,2-diacyl-sn-glyceryl-L-cysteinyl-[lipoprotein] + a glycerophospholipid = N-acyl-S-1,2-diacyl-sn-glyceryl-L-cysteinyl-[lipoprotein] + a 2-acyl-sn-glycero-3-phospholipid + H(+) [RHEA:48228]
  Location: Cell inner membrane; Multi-pass membrane protein
  Function: Catalyzes the phospholipid dependent N-acylation of the N-terminal cysteine of apolipoprotein, the last step in lipoprotein maturation.
  Evidence for the pathway: by sequence model
